HIS-tRNAs (cpd27218) in ModelSEED biochemistry

formula C28H35N11O21P3R, charge -2; SMILES *OP(=O)(O)OC[C@H]1O[C@@H](n2ccc(N)nc2=O)[C@H](O)[C@@H]1OP(=O)([O-])OC[C@H]1O[C@@H](n2ccc(N)nc2=O)[C@H](O)[C@@H]1OP(=O)([O-])OC[C@H]1O[C@@H](n2cnc3c(N)ncnc32)[C@H](O)[C@@H]1O

Synonyms: TRNA(HIS); a tRNAHis

MetaCyc HIS-tRNAs

Consumed in:
- ATP + L-Histidine + HIS-tRNAs <=> PPi + AMP + 2 H+ + Charged-HIS-tRNAs (rxn19894, EC 6.1.1.21)
- ATP + L-Histidine + HIS-tRNAs <=> PPi + AMP (rxn40608, EC 6.1.1.21)